Text mining of the figure suggests these Homo sapiens genes: CYP19A1, CYP1A1, CYP1B1

Caption: Aromatase (AROM; CYP19A1) catalyzes the conversion of androstenedione (A) and testosterone (T) to estrone (E1) and 17β-estradiol (E2), respectively. Some of the other enzymes involved in E1⇔E2 inter-conversion (activation-deactivation) and genotoxic product formation are also shown. Three possible pathways of estrogen action are schematically depicted. Two examples of E1/E2-derived genotoxic mutations are provided. Each pathway represents a simplified summary of the current understanding of the area from its vast literature, some of which are referenced in the introduction. Ade: adenine, Gua: guanine.
Paper: Phosphorylation of human placental aromatase CYP19A1. Debashis Ghosh, et al. Biochem J. ;476(21):3313-3331. PMC7069221, F1
Pathway figure: Estrogen biosynthesis and signaling pathways
